GALK1 (Homo sapiens): relations recorded in Recon X
The pairs below are inferred automatically from reactions and complexes. Any citations are for those, not for the pair itself.

GALK1 catalyses a step that follows the step catalysed by AKR1A1 [PMID 4371022, 12704219]; AKR1B1 [PMID 4371022, 12704219]; ALDH1A1 [PMID 448355, 487087, 12586697]; ALDH1A2 [PMID 448355, 487087, 12586697]; ALDH3A2 [PMID 448355, 487087, 12586697]; ALDH7A1 [PMID 448355, 487087, 12586697]; ALDH9A1 [PMID 448355, 487087, 12586697]; CNDP1 [PMID 448355, 487087, 4026801]; GAD1 [PMID 448355, 487087]; HACD1 [PMID 448355, 487087, 8602861, 8661012, 10395894, 10721716 and 1 more]; HACD2 [PMID 448355, 487087, 8602861, 8661012, 10395894, 10721716 and 1 more]; SLC15A3 [PMID 448355, 487087, 12905028, 16289537, 17681807]; SLC15A4 [PMID 448355, 487087, 12905028, 16289537, 17681807]; SLC25A11 [PMID 448355, 487087, 14598172]; SLC2A1 [PMID 1701966, 2182619, 3103217, 3170580, 3399500, 3839598 and 13 more]; SLC2A10 [PMID 1701966, 2182619, 3103217, 3170580, 3399500, 3839598 and 13 more]; SLC2A2 [PMID 1701966, 2182619, 3103217, 3170580, 3399500, 3839598 and 13 more]; SLC2A3 [PMID 1701966, 2182619, 3103217, 3170580, 3399500, 3839598 and 13 more]; SLC2A8 [PMID 1701966, 2182619, 3103217, 3170580, 3399500, 3839598 and 13 more]; SLC36A1 [PMID 448355, 487087, 15345686, 17123464, 18195088, 18400692]; SLC38A2 [PMID 448355, 487087, 10747860, 10930503]; SLC38A3 [PMID 448355, 487087, 10823827, 12845534, 18195088]; SLC38A4 [PMID 448355, 487087, 11342143, 11414754]; SLC38A5 [PMID 448355, 487087, 10823827, 12845534, 18195088]; SLC3A2 [PMID 448355, 487087, 11546643, 18195088].
GALK1 catalyses a step that follows the step catalysed by SLC5A1 [PMID 2490366, 4371022, 8063771, 11024018, 11034615, 12748858 and 2 more]; SLC5A9 [PMID 4371022, 12748858, 15607332]; SLC6A14 [PMID 448355, 487087, 10747860, 10930503]; SLC6A6 [PMID 448355, 487087, 1324004, 2206910, 15166008, 16956961 and 2 more]; SLC7A1 [PMID 448355, 487087, 12506130, 14770310, 17494634]; SLC7A5 [PMID 448355, 487087, 14770309, 14770310]; SLC7A6 [PMID 448355, 487087, 11546643, 14770309, 14770310, 18195088]; SLC7A7 [PMID 448355, 487087, 11546643, 18195088].
GALK1 catalyses a step that precedes the step catalysed by AACS [PMID 448355, 487087, 12623130]; ACSL1 [PMID 448355, 487087, 15292367]; ACSL3 [PMID 448355, 487087, 15292367]; ACSL4 [PMID 448355, 487087, 15292367]; AK1 [PMID 448355, 487087]; AK5 [PMID 448355, 487087, 9434148]; AK7 [PMID 448355, 487087]; ALDH1A3 [PMID 448355, 487087, 11579996, 11946484]; ALDH3A1 [PMID 448355, 487087, 11579996, 11946484]; ALDH3B1 [PMID 448355, 487087, 11579996, 11946484]; ALDH3B2 [PMID 448355, 487087, 11579996, 11946484]; AMPD1 [PMID 448355, 487087, 1400401, 2345176]; AMPD2 [PMID 448355, 487087, 1400401, 2345176]; AMPD3 [PMID 448355, 487087, 1400401, 2345176]; BAAT [PMID 448355, 487087, 11980911]; FASN [PMID 448355, 487087, 9759482, 14598172, 18406340]; GPD2 [PMID 448355, 487087, 1924964, 2009071, 2884217, 7341659 and 1 more]; LEFTY1 [PMID 438652, 448355, 487087, 6173037, 10749848, 10884298 and 1 more]; NT5C2 [PMID 448355, 487087, 11133996]; OXSM [PMID 448355, 487087, 9759482, 14598172, 18406340]; PRPS1 [PMID 448355, 487087]; PRPS2 [PMID 448355, 487087]; PYCR1 [PMID 438652, 448355, 487087, 6173037, 10749848, 10884298 and 1 more]; PYCR2 [PMID 438652, 448355, 487087, 6173037, 10749848, 10884298 and 1 more]; PYCR3 [PMID 438652, 448355, 487087, 6173037, 10749848, 10884298 and 1 more].
GALK1 catalyses a step that precedes the step catalysed by SLC27A2 [PMID 448355, 487087].
GALK1 controls consumption of D-galactopyranose [PMID 4371022]; L-histidine [PMID 448355, 487087]; beta-alanine [PMID 448355, 487087].
GALK1 controls production of adenosine 5'-monophosphate [PMID 448355, 487087]; alpha-D-galactose 1-phosphate(2-) [PMID 4371022, 12694189]; carnosine [PMID 448355, 487087].